dUTP diphosphatase
Rhea reaction RHEA:10248 (part 1 of 3)

Enzyme classification: EC 3.6.1.23, dUTP diphosphatase; EC 3.6.1.9, nucleotide diphosphatase
Equation: dUTP + H2O = dUMP + diphosphate + H(+)
Left side:
- dUTP [dUTP(4−)]: CHEBI:61555; formula C9H11N2O14P3, charge -4; SMILES O=c1ccn([C@H]2C[C@H](O)[C@@H](COP(=O)([O-])OP(=O)([O-])OP(=O)([O-])[O-])O2)c(=O)[nH]1
- H2O [water]: CHEBI:15377; formula H2O, charge 0; SMILES O
Right side:
- dUMP [dUMP(2−)]: CHEBI:246422; formula C9H11N2O8P, charge -2; SMILES O=c1ccn([C@H]2C[C@H](O)[C@@H](COP(=O)([O-])[O-])O2)c(=O)[nH]1
- diphosphate [diphosphate(3−)]: CHEBI:33019; formula HO7P2, charge -3; SMILES O=P([O-])([O-])OP(=O)([O-])O
- H(+) [hydron]: CHEBI:15378; formula H, charge 1; SMILES [H+]
Reaction SMILES (left to right): O=C1C=CN([C@H]2C[C@H](O)[C@@H](COP(=O)([O-])OP(=O)([O-])OP(=O)([O-])[O-])O2)C(=O)N1.[H]O[H]>>O=C1C=CN([C@H]2C[C@H](O)[C@@H](COP(=O)([O-])[O-])O2)C(=O)N1.O=P([O-])([O-])OP(=O)([O-])O.[H+]
Status: approved, chemically balanced.
Gene Ontology function: GO:0004170 dUTP diphosphatase activity
Cross-references: EcoCyc DUTP-PYROP-RXN; MetaCyc DUTP-PYROP-RXN; Reactome R-HSA-73666.6; KEGG R02100
Specific form of: a 2'-deoxyribonucleoside 5'-triphosphate + H2O = a 2'-deoxyribonucleoside 5'-phosphate + diphosphate + H(+) (RHEA:44644)

Enzymes curated in Swiss-Prot (561 proteins, 511 organisms):
- Bacillus subtilis (strain 168): yncF, Deoxyuridine 5'-triphosphate nucleotidohydrolase YncF (O31801); yosS, SPbeta prophage-derived deoxyuridine 5'-triphosphate nucleotidohydrolase YosS (O34919; experimental; PMID:15939294)
- Dictyostelium discoideum (Social amoeba): dut, Deoxyuridine 5'-triphosphate nucleotidohydrolase, mitochondrial (Q54BW5; experimental; PMID:31910901)
- Escherichia coli (strain K12): dut, Deoxyuridine 5'-triphosphate nucleotidohydrolase (P06968; experimental; PMID:9261872); nudI, Nucleoside triphosphatase NudI (P52006; experimental; PMID:16766526)
- Escherichia phage T5 (Enterobacteria phage T5): DUT, Deoxyuridine 5'-triphosphate nucleotidohydrolase (O48500; experimental; PMID:381286)
- Homo sapiens (Human): DUT, Deoxyuridine 5'-triphosphate nucleotidohydrolase, mitochondrial (P33316; experimental; PMID:17880943, PMID:8631816, PMID:8805593)
- Mason-Pfizer monkey virus (MPMV) (Simian Mason-Pfizer virus): gag-pro, Gag-Pro polyprotein (P07570; experimental; PMID:17169987); gag-pro-pol, Gag-Pro-Pol polyprotein (P07572; by similarity)
- Methanocaldococcus jannaschii (strain ATCC 43067 / DSM 2661 / JAL-1 / JCM 10045 / NBRC 100440) (Methanococcus jannaschii): dut, Deoxyuridine 5'-triphosphate nucleotidohydrolase (Q58502; experimental; PMID:12538648, PMID:12670946)
- Mouse mammary tumor virus (strain C3H) (MMTV): gag-pro-pol, Gag-Pro-Pol polyprotein (P11283; experimental; PMID:8091672); gag-pro, Gag-Pro polyprotein (Q9IZT2; experimental; PMID:8091672)
- Saccharomyces cerevisiae (strain ATCC 204508 / S288c) (Baker's yeast): DUT1, Deoxyuridine 5'-triphosphate nucleotidohydrolase (P33317; physiological direction left-to-right; experimental; PMID:21548881)
- Sulfolobus islandicus rod-shaped virus 1 (SIRV-1) (Sulfolobus virus SIRV-1): 158a, Probable deoxyuridine 5'-triphosphate nucleotidohydrolase (O71028; experimental; PMID:9497317)
- Vaccinia virus (strain Western Reserve) (VACV) (Vaccinia virus (strain WR)): OPG046, Deoxyuridine 5'-triphosphate nucleotidohydrolase (P17374; physiological direction left-to-right; experimental; PMID:8798559, PMID:18321387)
- Acaryochloris marina (strain MBIC 11017): dut, Deoxyuridine 5'-triphosphate nucleotidohydrolase (B0C9N7; by sequence model)
- Acidiphilium cryptum (strain JF-5): dut, Deoxyuridine 5'-triphosphate nucleotidohydrolase (A5FZ98; by sequence model)
- Acinetobacter baumannii (strain AB0057): dut, Deoxyuridine 5'-triphosphate nucleotidohydrolase (B7I7U2; by sequence model)
- Acinetobacter baumannii (strain AB307-0294): dut, Deoxyuridine 5'-triphosphate nucleotidohydrolase (B7GYK9; by sequence model)
- Acinetobacter baumannii (strain ACICU): dut, Deoxyuridine 5'-triphosphate nucleotidohydrolase (B2HV28; by sequence model)
- Acinetobacter baumannii (strain ATCC 17978 / DSM 105126 / CIP 53.77 / LMG 1025 / NCDC KC755 / 5377): dut, Deoxyuridine 5'-triphosphate nucleotidohydrolase (A3M324; by sequence model)
- Acinetobacter baumannii (strain AYE): dut, Deoxyuridine 5'-triphosphate nucleotidohydrolase (B0V8Y8; by sequence model)
- Acinetobacter baumannii (strain SDF): dut, Deoxyuridine 5'-triphosphate nucleotidohydrolase (B0VTE5; by sequence model)
- Acinetobacter baylyi (strain ATCC 33305 / BD413 / ADP1): dut, Deoxyuridine 5'-triphosphate nucleotidohydrolase (Q6FDR0; by sequence model)
- Actinobacillus pleuropneumoniae serotype 3 (strain JL03): dut, Deoxyuridine 5'-triphosphate nucleotidohydrolase (B0BTZ3; by sequence model)
- Actinobacillus pleuropneumoniae serotype 5b (strain L20): dut, Deoxyuridine 5'-triphosphate nucleotidohydrolase (A3N3Q6; by sequence model)
- Actinobacillus pleuropneumoniae serotype 7 (strain AP76): dut, Deoxyuridine 5'-triphosphate nucleotidohydrolase (B3H338; by sequence model)
- Actinobacillus succinogenes (strain ATCC 55618 / DSM 22257 / CCUG 43843 / 130Z): dut, Deoxyuridine 5'-triphosphate nucleotidohydrolase (A6VK96; by sequence model)
- Aeromonas hydrophila subsp. hydrophila (strain ATCC 7966 / DSM 30187 / BCRC 13018 / CCUG 14551 / JCM 1027 / KCTC 2358 / NCIMB 9240 / NCTC 8049): dut, Deoxyuridine 5'-triphosphate nucleotidohydrolase (A0KEM6; by sequence model)
- Aeromonas salmonicida (strain A449): dut, Deoxyuridine 5'-triphosphate nucleotidohydrolase (A4STD7; by sequence model)
- Aeropyrum pernix (strain ATCC 700893 / DSM 11879 / JCM 9820 / NBRC 100138 / K1): dut, Probable deoxyuridine 5'-triphosphate nucleotidohydrolase (Q9YG32; by sequence model)
- Afipia carboxidovorans (strain ATCC 49405 / DSM 1227 / KCTC 32145 / OM5) (Oligotropha carboxidovorans): dut, Deoxyuridine 5'-triphosphate nucleotidohydrolase (B6JCQ3; by sequence model)
- African swine fever virus (isolate Pig/Kenya/KEN-50/1950) (ASFV): Ken-143, Deoxyuridine 5'-triphosphate nucleotidohydrolase (P0C9C5; by similarity)
- African swine fever virus (isolate Tick/Malawi/Lil 20-1/1983) (ASFV): Mal-139, Deoxyuridine 5'-triphosphate nucleotidohydrolase (Q65243)
- African swine fever virus (isolate Tick/South Africa/Pretoriuskop Pr4/1996) (ASFV): Pret-143, Deoxyuridine 5'-triphosphate nucleotidohydrolase (P0C9C3)
- African swine fever virus (isolate Warthog/Namibia/Wart80/1980) (ASFV): War-141, Deoxyuridine 5'-triphosphate nucleotidohydrolase (P0C9C4)
- African swine fever virus (strain Badajoz 1971 Vero-adapted) (Ba71V) (ASFV): Ba71V-131, Deoxyuridine 5'-triphosphate nucleotidohydrolase (Q65199)
- Agrobacterium fabrum (strain C58 / ATCC 33970) (Agrobacterium tumefaciens (strain C58)): dut, Deoxyuridine 5'-triphosphate nucleotidohydrolase (Q8UII1; by sequence model)
- Albidiferax ferrireducens (strain ATCC BAA-621 / DSM 15236 / T118) (Rhodoferax ferrireducens): dut, Deoxyuridine 5'-triphosphate nucleotidohydrolase (Q21V41; by sequence model)
- Alcanivorax borkumensis (strain ATCC 700651 / DSM 11573 / NCIMB 13689 / SK2): dut, Deoxyuridine 5'-triphosphate nucleotidohydrolase (Q0VT60; by sequence model)
- Alcelaphine herpesvirus 1 (strain C500) (AlHV-1) (Malignant catarrhal fever virus): DUT, Deoxyuridine 5'-triphosphate nucleotidohydrolase (O36404; by sequence model)
- Alkaliphilus metalliredigens (strain QYMF): dut, Deoxyuridine 5'-triphosphate nucleotidohydrolase (A6TLM6; by sequence model)
- Anaeromyxobacter dehalogenans (strain 2CP-C): dut, Deoxyuridine 5'-triphosphate nucleotidohydrolase (Q2IQ00; by sequence model)
- Anaeromyxobacter dehalogenans (strain ATCC BAA-258 / DSM 21875 / 2CP-1): dut, Deoxyuridine 5'-triphosphate nucleotidohydrolase (B8JFZ2; by sequence model)
- Anaeromyxobacter sp. (strain Fw109-5): dut, Deoxyuridine 5'-triphosphate nucleotidohydrolase (A7H9F9; by sequence model)
- Anaeromyxobacter sp. (strain K): dut, Deoxyuridine 5'-triphosphate nucleotidohydrolase (B4UHG6; by sequence model)
- Anaplasma marginale (strain Florida): dut, Deoxyuridine 5'-triphosphate nucleotidohydrolase (B9KIY0; by sequence model)
- Anaplasma marginale (strain St. Maries): dut, Deoxyuridine 5'-triphosphate nucleotidohydrolase (Q5PAE6; by sequence model)
- Antonospora locustae (Microsporidian parasite) (Nosema locustae): DUT1, Deoxyuridine 5'-triphosphate nucleotidohydrolase (Q6E4Q0; physiological direction left-to-right; by similarity)
- Aquifex aeolicus (strain VF5): dut, Deoxyuridine 5'-triphosphate nucleotidohydrolase (O66592; by sequence model)
- Arabidopsis thaliana (Mouse-ear cress): DUT, Deoxyuridine 5'-triphosphate nucleotidohydrolase (Q9STG6)
- Archaeoglobus fulgidus (strain ATCC 49558 / DSM 4304 / JCM 9628 / NBRC 100126 / VC-16): dut, Probable deoxyuridine 5'-triphosphate nucleotidohydrolase (O29157; by sequence model)
- Aromatoleum aromaticum (strain DSM 19018 / LMG 30748 / EbN1) (Azoarcus sp. (strain EbN1)): dut, Deoxyuridine 5'-triphosphate nucleotidohydrolase (Q5P7Z9; by sequence model)
- Avian adenovirus 8 (strain ATCC A-2A) (FAdV-8) (Fowl adenovirus 8): Deoxyuridine 5'-triphosphate nucleotidohydrolase (Q9YYS0)
- Azoarcus olearius: dut, Deoxyuridine 5'-triphosphate nucleotidohydrolase (A1K4K1; by sequence model)
- Azorhizobium caulinodans (strain ATCC 43989 / DSM 5975 / JCM 20966 / LMG 6465 / NBRC 14845 / NCIMB 13405 / ORS 571): dut, Deoxyuridine 5'-triphosphate nucleotidohydrolase (A8IPW5; by sequence model)
- Azotobacter vinelandii (strain DJ / ATCC BAA-1303): dut, Deoxyuridine 5'-triphosphate nucleotidohydrolase (C1DI55; by sequence model)
- Bacteroides fragilis (strain ATCC 25285 / DSM 2151 / CCUG 4856 / JCM 11019 / LMG 10263 / NCTC 9343 / Onslow / VPI 2553 / EN-2): dut, Deoxyuridine 5'-triphosphate nucleotidohydrolase (Q5LIH9; by sequence model)
- Bacteroides fragilis (strain YCH46): dut, Deoxyuridine 5'-triphosphate nucleotidohydrolase (Q64ZK3; by sequence model)
- Bacteroides thetaiotaomicron (strain ATCC 29148 / DSM 2079 / JCM 5827 / CCUG 10774 / NCTC 10582 / VPI-5482 / E50): dut, Deoxyuridine 5'-triphosphate nucleotidohydrolase (Q8A245; by sequence model)
- Bartonella bacilliformis (strain ATCC 35685 / KC583 / Herrer 020/F12,63): dut, Deoxyuridine 5'-triphosphate nucleotidohydrolase (A1URB3; by sequence model)
- Bartonella henselae (strain ATCC 49882 / DSM 28221 / CCUG 30454 / Houston 1) (Rochalimaea henselae): dut, Deoxyuridine 5'-triphosphate nucleotidohydrolase (Q6G202; by sequence model)
- Bartonella quintana (strain Toulouse) (Rochalimaea quintana): dut, Deoxyuridine 5'-triphosphate nucleotidohydrolase (Q6FYR2; by sequence model)
- Baumannia cicadellinicola subsp. Homalodisca coagulata: dut, Deoxyuridine 5'-triphosphate nucleotidohydrolase (Q1LTS1; by sequence model)
- Bdellovibrio bacteriovorus (strain ATCC 15356 / DSM 50701 / NCIMB 9529 / HD100): dut, Deoxyuridine 5'-triphosphate nucleotidohydrolase (P61906; by sequence model)
- Beijerinckia indica subsp. indica (strain ATCC 9039 / DSM 1715 / NCIMB 8712): dut, Deoxyuridine 5'-triphosphate nucleotidohydrolase (B2IKJ9; by sequence model)
- Bifidobacterium longum (strain DJO10A): dut, Deoxyuridine 5'-triphosphate nucleotidohydrolase (B3DRA9; by sequence model)
- Bifidobacterium longum (strain NCC 2705): dut, Deoxyuridine 5'-triphosphate nucleotidohydrolase (Q8G4E8; by sequence model)
- Bifidobacterium longum subsp. infantis (strain ATCC 15697 / DSM 20088 / JCM 1222 / NCTC 11817 / S12): dut, Deoxyuridine 5'-triphosphate nucleotidohydrolase (B7GQI9; by sequence model)
- Blochmanniella floridana: dut, Deoxyuridine 5'-triphosphate nucleotidohydrolase (Q7VRK0; by sequence model)
- Blochmanniella pennsylvanica (strain BPEN): dut, Deoxyuridine 5'-triphosphate nucleotidohydrolase (Q491W8; by sequence model)
- Bordetella avium (strain 197N): dut, Deoxyuridine 5'-triphosphate nucleotidohydrolase (Q2L2L5; by sequence model)
- Bordetella bronchiseptica (strain ATCC BAA-588 / NCTC 13252 / RB50) (Alcaligenes bronchisepticus): dut, Deoxyuridine 5'-triphosphate nucleotidohydrolase (Q7WKE3; by sequence model)
- Bordetella parapertussis (strain 12822 / ATCC BAA-587 / NCTC 13253): dut, Deoxyuridine 5'-triphosphate nucleotidohydrolase (Q7W8Z8; by sequence model)
- Bordetella pertussis (strain Tohama I / ATCC BAA-589 / NCTC 13251): dut, Deoxyuridine 5'-triphosphate nucleotidohydrolase (Q7VVR1; by sequence model)
- Bradyrhizobium diazoefficiens (strain JCM 10833 / BCRC 13528 / IAM 13628 / NBRC 14792 / USDA 110): dut, Deoxyuridine 5'-triphosphate nucleotidohydrolase (O52597; by sequence model)
- Bradyrhizobium sp. (strain BTAi1 / ATCC BAA-1182): dut, Deoxyuridine 5'-triphosphate nucleotidohydrolase (A5E891; by sequence model)
- Bradyrhizobium sp. (strain ORS 278): dut, Deoxyuridine 5'-triphosphate nucleotidohydrolase (A4YJH3; by sequence model)
- Brucella abortus (strain 2308): dut, Deoxyuridine 5'-triphosphate nucleotidohydrolase (Q2YRG4; by sequence model)
- Brucella abortus (strain S19): dut, Deoxyuridine 5'-triphosphate nucleotidohydrolase (B2S7B5; by sequence model)
- Brucella abortus biovar 1 (strain 9-941): dut, Deoxyuridine 5'-triphosphate nucleotidohydrolase (Q57BK5; by sequence model)
- Brucella canis (strain ATCC 23365 / NCTC 10854 / RM-666): dut, Deoxyuridine 5'-triphosphate nucleotidohydrolase (A9M7H5; by sequence model)
- Brucella melitensis biotype 1 (strain ATCC 23456 / CCUG 17765 / NCTC 10094 / 16M): dut, Deoxyuridine 5'-triphosphate nucleotidohydrolase (P64004; by sequence model)
- Brucella melitensis biotype 2 (strain ATCC 23457): dut, Deoxyuridine 5'-triphosphate nucleotidohydrolase (C0REU2; by sequence model)
- Brucella suis (strain ATCC 23445 / NCTC 10510): dut, Deoxyuridine 5'-triphosphate nucleotidohydrolase (A9WWF2; by sequence model)
- Brucella suis biovar 1 (strain 1330): dut, Deoxyuridine 5'-triphosphate nucleotidohydrolase (P64005; by sequence model)
- Buchnera aphidicola subsp. Acyrthosiphon pisum (strain 5A): dut, Deoxyuridine 5'-triphosphate nucleotidohydrolase (B8D8C4; by sequence model)
- Buchnera aphidicola subsp. Acyrthosiphon pisum (strain APS) (Acyrthosiphon pisum symbiotic bacterium): dut, Deoxyuridine 5'-triphosphate nucleotidohydrolase (P57623; by sequence model)
- Buchnera aphidicola subsp. Acyrthosiphon pisum (strain Tuc7): dut, Deoxyuridine 5'-triphosphate nucleotidohydrolase (B8D881; by sequence model)
- Buchnera aphidicola subsp. Baizongia pistaciae (strain Bp): dut, Deoxyuridine 5'-triphosphate nucleotidohydrolase (P59408; by sequence model)
- Buchnera aphidicola subsp. Schizaphis graminum (strain Sg): dut, Deoxyuridine 5'-triphosphate nucleotidohydrolase (Q8K921; by sequence model)
- Burkholderia ambifaria (strain ATCC BAA-244 / DSM 16087 / CCUG 44356 / LMG 19182 / AMMD) (Burkholderia cepacia (strain AMMD)): dut, Deoxyuridine 5'-triphosphate nucleotidohydrolase (Q0BCK5; by sequence model)
- Burkholderia ambifaria (strain MC40-6): dut, Deoxyuridine 5'-triphosphate nucleotidohydrolase (B1YVA7; by sequence model)
- Burkholderia cenocepacia (strain ATCC BAA-245 / DSM 16553 / LMG 16656 / NCTC 13227 / J2315 / CF5610) (Burkholderia cepacia (strain J2315)): dut, Deoxyuridine 5'-triphosphate nucleotidohydrolase (B4E900; by sequence model)
- Burkholderia cenocepacia (strain HI2424): dut, Deoxyuridine 5'-triphosphate nucleotidohydrolase (A0K9T8; by sequence model)
- Burkholderia lata (strain ATCC 17760 / DSM 23089 / LMG 22485 / NCIMB 9086 / R18194 / 383): dut, Deoxyuridine 5'-triphosphate nucleotidohydrolase (Q39DM5; by sequence model)
- Burkholderia mallei (strain ATCC 23344): dut, Deoxyuridine 5'-triphosphate nucleotidohydrolase (Q62HL1; by sequence model)
- Burkholderia mallei (strain NCTC 10229): dut, Deoxyuridine 5'-triphosphate nucleotidohydrolase (A2S504; by sequence model)
- Burkholderia mallei (strain NCTC 10247): dut, Deoxyuridine 5'-triphosphate nucleotidohydrolase (A3MN10; by sequence model)
- Burkholderia mallei (strain SAVP1): dut, Deoxyuridine 5'-triphosphate nucleotidohydrolase (A1V6V5; by sequence model)
- Burkholderia multivorans (strain ATCC 17616 / 249): dut, Deoxyuridine 5'-triphosphate nucleotidohydrolase (A9AGN3; by sequence model)
- Burkholderia orbicola (strain AU 1054): dut, Deoxyuridine 5'-triphosphate nucleotidohydrolase (Q1BU98; by sequence model)
- Burkholderia orbicola (strain MC0-3): dut, Deoxyuridine 5'-triphosphate nucleotidohydrolase (B1JXC6; by sequence model)
- Burkholderia pseudomallei (strain 1106a): dut, Deoxyuridine 5'-triphosphate nucleotidohydrolase (A3NSC8; by sequence model)
- Burkholderia pseudomallei (strain 1710b): dut, Deoxyuridine 5'-triphosphate nucleotidohydrolase (Q3JV72; by sequence model)
- Burkholderia pseudomallei (strain 668): dut, Deoxyuridine 5'-triphosphate nucleotidohydrolase (A3N6P4; by sequence model)
- Burkholderia pseudomallei (strain K96243): dut, Deoxyuridine 5'-triphosphate nucleotidohydrolase (Q63WI6; by sequence model)
- Burkholderia thailandensis (strain ATCC 700388 / DSM 13276 / CCUG 48851 / CIP 106301 / E264): dut, Deoxyuridine 5'-triphosphate nucleotidohydrolase (Q2T0H6; by sequence model)
- Burkholderia vietnamiensis (strain G4 / LMG 22486) (Burkholderia cepacia (strain R1808)): dut, Deoxyuridine 5'-triphosphate nucleotidohydrolase (A4JH35; by sequence model)
- Caldanaerobacter subterraneus subsp. tengcongensis (strain DSM 15242 / JCM 11007 / NBRC 100824 / MB4) (Thermoanaerobacter tengcongensis): dut, Deoxyuridine 5'-triphosphate nucleotidohydrolase (Q8RA46; by sequence model)
- Camelpox virus (strain CMS): OPG046, Deoxyuridine 5'-triphosphate nucleotidohydrolase (Q775Z7; physiological direction left-to-right; by similarity)
- Camelpox virus (strain M-96): OPG046, Deoxyuridine 5'-triphosphate nucleotidohydrolase (Q8V2Y0; physiological direction left-to-right; by similarity)
- Candida albicans (strain SC5314 / ATCC MYA-2876) (Yeast): DUT1, Deoxyuridine 5'-triphosphate nucleotidohydrolase (P0CY19; physiological direction left-to-right; by similarity)
- Candida albicans (strain WO-1) (Yeast): DUT1, Deoxyuridine 5'-triphosphate nucleotidohydrolase (C4YFC7; physiological direction left-to-right; by similarity)
- Candida glabrata (strain ATCC 2001 / BCRC 20586 / JCM 3761 / NBRC 0622 / NRRL Y-65 / CBS 138) (Yeast) (Nakaseomyces glabratus): DUT1, Deoxyuridine 5'-triphosphate nucleotidohydrolase (Q6FKQ6; physiological direction left-to-right; by similarity)
- Caulobacter vibrioides (strain ATCC 19089 / CIP 103742 / CB 15) (Caulobacter crescentus): dut, Deoxyuridine 5'-triphosphate nucleotidohydrolase (Q9A253; by sequence model)
- Caulobacter vibrioides (strain NA1000 / CB15N) (Caulobacter crescentus): dut, Deoxyuridine 5'-triphosphate nucleotidohydrolase (B8GVZ0; by sequence model)
- Cereibacter sphaeroides (strain ATCC 17023 / DSM 158 / JCM 6121 / CCUG 31486 / LMG 2827 / NBRC 12203 / NCIMB 8253 / ATH 2.4.1.) (Rhodobacter sphaeroides): dut, Deoxyuridine 5'-triphosphate nucleotidohydrolase (Q3J0B2; by sequence model)
- Cereibacter sphaeroides (strain KD131 / KCTC 12085) (Rhodobacter sphaeroides): dut, Deoxyuridine 5'-triphosphate nucleotidohydrolase (B9KL02; by sequence model)
- Chlamydia abortus (strain DSM 27085 / S26/3) (Chlamydophila abortus): dut, Deoxyuridine 5'-triphosphate nucleotidohydrolase (Q5L6D8; by sequence model)
- Chlamydia caviae (strain ATCC VR-813 / DSM 19441 / 03DC25 / GPIC) (Chlamydophila caviae): dut, Deoxyuridine 5'-triphosphate nucleotidohydrolase (Q823Q9; by sequence model)
- Chlamydia felis (strain Fe/C-56) (Chlamydophila felis): dut, Deoxyuridine 5'-triphosphate nucleotidohydrolase (Q253V7; by sequence model)
- Chlamydia muridarum (strain MoPn / Nigg): dut, Deoxyuridine 5'-triphosphate nucleotidohydrolase (Q9PKA2; by sequence model)
- Chlamydia pneumoniae (Chlamydophila pneumoniae): dut, Deoxyuridine 5'-triphosphate nucleotidohydrolase (Q9Z9C2; by sequence model)
- Chlamydia trachomatis serovar A (strain ATCC VR-571B / DSM 19440 / HAR-13): dut, Deoxyuridine 5'-triphosphate nucleotidohydrolase (Q3KM70; by sequence model)
- Chlamydia trachomatis serovar D (strain ATCC VR-885 / DSM 19411 / UW-3/Cx): dut, Deoxyuridine 5'-triphosphate nucleotidohydrolase (O84294; by sequence model)
- Chlamydia trachomatis serovar L2 (strain ATCC VR-902B / DSM 19102 / 434/Bu): dut, Deoxyuridine 5'-triphosphate nucleotidohydrolase (B0B7K8; by sequence model)
- Chlamydia trachomatis serovar L2b (strain UCH-1/proctitis): dut, Deoxyuridine 5'-triphosphate nucleotidohydrolase (B0BBS3; by sequence model)
- Chlorobaculum parvum (strain DSM 263 / NCIMB 8327) (Chlorobium vibrioforme subsp. thiosulfatophilum): dut, Deoxyuridine 5'-triphosphate nucleotidohydrolase (B3QML1; by sequence model)
- Chlorobaculum tepidum (strain ATCC 49652 / DSM 12025 / NBRC 103806 / TLS) (Chlorobium tepidum): dut, Deoxyuridine 5'-triphosphate nucleotidohydrolase (O68992; by sequence model)
- Chlorobium chlorochromatii (strain CaD3): dut, Deoxyuridine 5'-triphosphate nucleotidohydrolase (Q3AQ75; by sequence model)
- Chlorobium limicola (strain DSM 245 / NBRC 103803 / 6330): dut, Deoxyuridine 5'-triphosphate nucleotidohydrolase (B3EIP1; by sequence model)
- Chlorobium luteolum (strain DSM 273 / BCRC 81028 / 2530) (Pelodictyon luteolum): dut, Deoxyuridine 5'-triphosphate nucleotidohydrolase (Q3B304; by sequence model)
- Chlorobium phaeobacteroides (strain BS1): dut, Deoxyuridine 5'-triphosphate nucleotidohydrolase (B3EPL0; by sequence model)
- Chlorobium phaeobacteroides (strain DSM 266 / SMG 266 / 2430): dut, Deoxyuridine 5'-triphosphate nucleotidohydrolase (A1BEP9; by sequence model)
- Chlorobium phaeovibrioides (strain DSM 265 / 1930) (Prosthecochloris vibrioformis (strain DSM 265)): dut, Deoxyuridine 5'-triphosphate nucleotidohydrolase (A4SFI9; by sequence model)
- Chloroherpeton thalassium (strain ATCC 35110 / GB-78): dut, Deoxyuridine 5'-triphosphate nucleotidohydrolase (B3QW69; by sequence model)
- Chromobacterium violaceum (strain ATCC 12472 / DSM 30191 / JCM 1249 / CCUG 213 / NBRC 12614 / NCIMB 9131 / NCTC 9757 / MK): dut, Deoxyuridine 5'-triphosphate nucleotidohydrolase (Q7MBE8; by sequence model)
- Citrifermentans bemidjiense (strain ATCC BAA-1014 / DSM 16622 / JCM 12645 / Bem) (Geobacter bemidjiensis): dut, Deoxyuridine 5'-triphosphate nucleotidohydrolase (B5EI65; by sequence model)
- Citrobacter koseri (strain ATCC BAA-895 / CDC 4225-83 / SGSC4696): dut, Deoxyuridine 5'-triphosphate nucleotidohydrolase (A8ARM7; by sequence model)
- Clostridioides difficile (Peptoclostridium difficile): dut, Deoxyuridine 5'-triphosphate nucleotidohydrolase (O30931; by sequence model)
- Clostridioides difficile (strain 630) (Peptoclostridium difficile): dut, Deoxyuridine 5'-triphosphate nucleotidohydrolase (Q181Y7; by sequence model)
- Clostridium acetobutylicum (strain ATCC 824 / DSM 792 / JCM 1419 / IAM 19013 / LMG 5710 / NBRC 13948 / NRRL B-527 / VKM B-1787 / 2291 / W): dut, Deoxyuridine 5'-triphosphate nucleotidohydrolase (Q97J61; by sequence model)
- Clostridium kluyveri (strain ATCC 8527 / DSM 555 / NBRC 12016 / NCIMB 10680 / K1): dut, Deoxyuridine 5'-triphosphate nucleotidohydrolase (A5N7A5; by sequence model)
- Clostridium novyi (strain NT): dut, Deoxyuridine 5'-triphosphate nucleotidohydrolase (A0Q1N5; by sequence model)
- Clostridium tetani (strain Massachusetts / E88): dut, Deoxyuridine 5'-triphosphate nucleotidohydrolase (Q895R1; by sequence model)
- Corynebacterium diphtheriae (strain ATCC 700971 / NCTC 13129 / Biotype gravis): dut, Deoxyuridine 5'-triphosphate nucleotidohydrolase (P61907; by sequence model)
- Corynebacterium efficiens (strain DSM 44549 / YS-314 / AJ 12310 / JCM 11189 / NBRC 100395): dut, Deoxyuridine 5'-triphosphate nucleotidohydrolase (Q8FPH9; by sequence model)
- Corynebacterium glutamicum (strain ATCC 13032 / DSM 20300 / JCM 1318 / BCRC 11384 / CCUG 27702 / LMG 3730 / NBRC 12168 / NCIMB 10025 / NRRL B-2784 / 534): dut, Deoxyuridine 5'-triphosphate nucleotidohydrolase (Q8NPA9; by sequence model)
- Corynebacterium glutamicum (strain R): dut, Deoxyuridine 5'-triphosphate nucleotidohydrolase (A4QER2; by sequence model)
- Corynebacterium jeikeium (strain K411): dut, Deoxyuridine 5'-triphosphate nucleotidohydrolase (Q4JVB1; by sequence model)
- Cowpox virus (strain GRI-90 / Grishak) (CPV): OPG046, Deoxyuridine 5'-triphosphate nucleotidohydrolase (P87630; physiological direction left-to-right; by similarity)
- Coxiella burnetii (strain Dugway 5J108-111): dut, Deoxyuridine 5'-triphosphate nucleotidohydrolase (A9KGS5; by sequence model)
- Coxiella burnetii (strain RSA 331 / Henzerling II): dut, Deoxyuridine 5'-triphosphate nucleotidohydrolase (A9NB28; by sequence model)
- Coxiella burnetii (strain RSA 493 / Nine Mile phase I): dut, Deoxyuridine 5'-triphosphate nucleotidohydrolase (Q45920; by sequence model)
- Crocosphaera subtropica (strain ATCC 51142 / BH68) (Cyanothece sp. (strain ATCC 51142)): dut, Deoxyuridine 5'-triphosphate nucleotidohydrolase (B1WN93; by sequence model)
- Cronobacter sakazakii (strain ATCC BAA-894) (Enterobacter sakazakii): dut, Deoxyuridine 5'-triphosphate nucleotidohydrolase (A7MQ93; by sequence model)
- Cutibacterium acnes (strain DSM 16379 / KPA171202) (Propionibacterium acnes): dut, Deoxyuridine 5'-triphosphate nucleotidohydrolase (Q6A8W1; by sequence model)
- Cytophaga hutchinsonii (strain ATCC 33406 / DSM 1761 / CIP 103989 / NBRC 15051 / NCIMB 9469 / D465): dut, Deoxyuridine 5'-triphosphate nucleotidohydrolase (Q11Z53; by sequence model)
- Debaryomyces hansenii (strain ATCC 36239 / CBS 767 / BCRC 21394 / JCM 1990 / NBRC 0083 / IGC 2968) (Yeast) (Torulaspora hansenii): DUT1, Deoxyuridine 5'-triphosphate nucleotidohydrolase (Q6BRN7; physiological direction left-to-right; by similarity)
- Dechloromonas aromatica (strain RCB): dut, Deoxyuridine 5'-triphosphate nucleotidohydrolase (Q47BB1; by sequence model)
- Desulfitobacterium hafniense (strain DSM 10664 / DCB-2): dut, Deoxyuridine 5'-triphosphate nucleotidohydrolase (B8FQZ6; by sequence model)
- Desulfitobacterium hafniense (strain Y51): dut, Deoxyuridine 5'-triphosphate nucleotidohydrolase (Q24UJ8; by sequence model)
- Desulfotalea psychrophila (strain LSv54 / DSM 12343): dut, Deoxyuridine 5'-triphosphate nucleotidohydrolase (Q6AJZ0; by sequence model)
- Dichelobacter nodosus (strain VCS1703A): dut, Deoxyuridine 5'-triphosphate nucleotidohydrolase (A5EYG1; by sequence model)
- Dictyoglomus thermophilum (strain ATCC 35947 / DSM 3960 / H-6-12): dut, Deoxyuridine 5'-triphosphate nucleotidohydrolase (B5YDD8; by sequence model)
- Dictyoglomus turgidum (strain DSM 6724 / Z-1310): dut, Deoxyuridine 5'-triphosphate nucleotidohydrolase (B8E029; by sequence model)
- Dinoroseobacter shibae (strain DSM 16493 / NCIMB 14021 / DFL 12): dut, Deoxyuridine 5'-triphosphate nucleotidohydrolase (A8LKC5; by sequence model)
- Ectopseudomonas mendocina (strain ymp) (Pseudomonas mendocina): dut, Deoxyuridine 5'-triphosphate nucleotidohydrolase (A4Y0K9; by sequence model)
- Ehrlichia canis (strain Jake): dut, Deoxyuridine 5'-triphosphate nucleotidohydrolase (Q3YRU2; by sequence model)
- Ehrlichia sennetsu (strain ATCC VR-367 / Miyayama) (Neorickettsia sennetsu): dut, Deoxyuridine 5'-triphosphate nucleotidohydrolase (Q2GCH5; by sequence model)
- Encephalitozoon cuniculi (strain GB-M1) (Microsporidian parasite): DUT1, Deoxyuridine 5'-triphosphate nucleotidohydrolase (Q8SRS0; physiological direction left-to-right; by similarity)
- Enterobacter sp. (strain 638): dut, Deoxyuridine 5'-triphosphate nucleotidohydrolase (A4W509; by sequence model); nudI, Nucleoside triphosphatase NudI (A4WDK7; by sequence model)
